Pyrimidine metabolism in Sungouiella intermedia
Subsystem of sintGEM, a genome-scale metabolic model of Sungouiella intermedia. It holds 54 reactions and 25 genes.

- ATP [cytoplasm] + H2O [cytoplasm] => ADP [cytoplasm] + H+ [extracellular] + phosphate [cytoplasm]. ATPase, cytosolic (EC 3.6.1.5, 3.6.3.6), encoded by YER005W. PMID 10409709.
- 2 ATP + bicarbonate + H2O + L-glutamine => 2 ADP + carbamoyl phosphate + 2 H+ + L-glutamate + phosphate in the cytoplasm. carbamoyl-phosphate synthase (glutamine-hydrolysing) (EC 2.1.3.2, 6.3.5.5), encoded by (YJL130C and YOR303W) or (YJL130C and YOR303W).
- carbamoyl phosphate + L-aspartate => H+ + N-carbamoyl-L-aspartate + phosphate in the cytoplasm. aspartate carbamoyltransferase (EC 2.1.3.2, 6.3.5.5), encoded by YJL130C or YJL130C.
- (S)-dihydroorotate + H2O <=> H+ + N-carbamoyl-L-aspartate in the cytoplasm. dihydroorotase (EC 3.5.2.3), encoded by YLR420W. PMID 2897615.
- cytidine + GTP => CMP + GDP + H+ in the cytoplasm. cytidine kinase (GTP) (EC 2.7.1.48), encoded by YNR012W.
- cytosine + H+ + H2O => ammonium + uracil in the cytoplasm. cytosine deaminase (EC 3.5.4.1), encoded by YPR062W.
- PRPP + uracil => diphosphate + UMP in the cytoplasm. uracil phosphoribosyltransferase (EC 2.4.2.9), encoded by YHR128W.
- ATP + UMP => ADP + UDP in the cytoplasm. UMP kinase (EC 2.7.4.14), encoded by YKL024C.
- dCMP + H+ + H2O <=> ammonium + dUMP in the cytoplasm. dCMP deaminase (EC 3.5.4.12), encoded by YHR144C.
- 5,10-methylenetetrahydrofolate + dUMP => dihydrofolic acid + dTMP in the cytoplasm. thymidylate synthase (EC 2.1.1.45), encoded by YOR074C.
- ATP + dTMP => ADP + dTDP in the cytoplasm. dTMP kinase (EC 2.7.4.9), encoded by YJR057W.
- ATP + dTDP => ADP + dTTP in the cytoplasm. nucleoside diphosphate kinase (EC 2.7.4.6), encoded by YKL067W.
- ATP + dUMP => ADP + dUDP in the cytoplasm. uridylate kinase (dUMP) (EC 2.7.4.14), encoded by YKL024C.
- ATP + dUDP <=> ADP + dUTP in the cytoplasm. nucleoside diphosphate kinase (EC 2.7.4.6), encoded by YKL067W.
- dUTP + H2O => diphosphate + dUMP + H+ in the cytoplasm. dUTP diphosphatase (EC 3.6.1.23), encoded by YJR069C.
- L-allothreonine + NADP(+) <=> H+ + L-2-amino-3-oxobutanoate + NADPH in the cytoplasm. L-allo-threonine dehydrogenase (EC 1.1.1.381), encoded by YMR226C or YMR226C. PMID 12535615.
- L-serine + NADP(+) => H+ + L-alpha-formylglycine + NADPH in the cytoplasm. L-serine dehydrogenase (EC 1.1.1.381), encoded by YMR226C or YMR226C. PMID 12535615.
- ADP + H2O => AMP + H+ + phosphate in the cytoplasm. nucleoside diphosphatase (EC 3.6.1.5), encoded by YER005W. PMID 10409709.
- GDP + H2O => GMP + H+ + phosphate in the cytoplasm. nucleoside diphosphatase (EC 3.6.1.5), encoded by YER005W. PMID 10409709.
- H2O + UDP => H+ + phosphate + UMP in the cytoplasm. nucleoside diphosphatase (EC 3.6.1.5), encoded by YER005W. PMID 10409709.
- ATP + GDP => ADP + GTP in the cytoplasm. nucleoside diphosphate kinase (EC 2.7.4.6), encoded by YKL067W.
- ATP + dIDP <=> ADP + dITP in the cytoplasm. nucleoside diphosphate kinase (EC 2.7.4.6), encoded by YKL067W.
- GTP + H2O => GDP + H+ + phosphate in the cytoplasm. nucleoside triphosphatase (EC 3.6.1.5), encoded by YLL001W or YLL001W or YAL035W or YER005W. PMID 10409709.
- ATP + UDP => ADP + UTP in the cytoplasm. nucleoside-diphosphate kinase (ATP:UDP) (EC 2.7.4.6), encoded by YKL067W.
- ATP + H2O + L-glutamine + UTP => ADP + CTP + 2 H+ + L-glutamate + phosphate in the cytoplasm. CTP synthase (glutamine) (EC 6.3.4.2), encoded by YBL039C.
- CTP + H2O => CDP + H+ + phosphate in the cytoplasm. nucleoside triphosphatase (EC 3.6.1.5), encoded by YER005W.
- CDP + H2O => CMP + H+ + phosphate in the cytoplasm. nucleoside diphosphatase (EC 3.6.1.5), encoded by YER005W.
- ATP + CDP => ADP + CTP in the cytoplasm. nucleoside diphosphate kinase (EC 2.7.4.6), encoded by YKL067W.
- CDP + TRX1 => dCDP + H2O + TRX1 disulphide in the cytoplasm. ribonucleotide reductase (EC 1.17.4.1), encoded by YER070W or YJL026W or YER070W.
- ATP + dCDP => ADP + dCTP in the cytoplasm. nucleoside diphosphate kinase (EC 2.7.4.6), encoded by YKL067W.
- dCTP + H+ + H2O => ammonium + dUTP in the cytoplasm. dCTP deaminase (EC 3.5.4.12), encoded by YHR144C.
- ammonium + ATP + UTP => ADP + CTP + 2 H+ + phosphate in the cytoplasm. CTP synthase (NH3) (EC 6.3.4.2), encoded by YBL039C.
- H2O + UTP => H+ + phosphate + UDP in the cytoplasm. nucleoside triphosphatase (EC 3.6.1.5), encoded by YER005W. PMID 10409709.
- diphosphate + orotidine 5'-(dihydrogen phosphate) <=> orotate + PRPP in the cytoplasm. orotate phosphoribosyltransferase (EC 2.4.2.10), encoded by YMR271C.
- H+ + orotidine 5'-(dihydrogen phosphate) => CO2 + UMP in the cytoplasm. orotidine-5'-phosphate decarboxylase (EC 4.1.1.23), encoded by YEL021W.
- nicotinamide ribose + phosphate => alpha-D-ribose 1-phosphate(2-) + H+ + nicotinamide in the cytoplasm. purine-nucleoside phosphorylase (EC 2.4.2.1, 2.4.2.28, 3.2.2.3), encoded by YDR400W and YLR017W and YLR209C. PMID 17482543.
- guanosine + phosphate <=> alpha-D-ribose 1-phosphate(2-) + guanine in the cytoplasm. guanosine phosphorylase (EC 2.4.2.1), encoded by YLR209C. PMID 23670538.
- inosine + phosphate <=> alpha-D-ribose 1-phosphate(2-) + hypoxanthine in the cytoplasm. inosine phosphorylase (EC 2.4.2.1), encoded by YLR209C. PMID 23670538.
- guanosine + phosphate <=> alpha-D-ribose 1-phosphate(2-) + guanine in the mitochondrion. guanosine phosphorylase (EC 2.4.2.1), encoded by YLR209C. PMID 23670538.
- ADP + TRX1 => dADP + H2O + TRX1 disulphide in the cytoplasm. ribonucleotide reductase (EC 1.17.4.1), encoded by YER070W or YJL026W or YER070W.
- ATP + dADP => ADP + dATP in the cytoplasm. nucleoside diphosphate kinase (EC 2.7.4.6), encoded by YKL067W.
- ADP + TRX1 => dADP + H2O + TRX1 disulphide in the nucleus. ribonucleotide reductase (EC 1.17.4.1), encoded by YER070W or YJL026W or YER070W.
- CDP + TRX1 => dCDP + H2O + TRX1 disulphide in the nucleus. ribonucleotide reductase (EC 1.17.4.1), encoded by YER070W or YJL026W or YER070W.
- GDP + TRX1 => dGDP + H2O + TRX1 disulphide in the cytoplasm. ribonucleotide reductase (EC 1.17.4.1), encoded by YER070W or YJL026W or YER070W.
- ATP + dGDP => ADP + dGTP in the cytoplasm. nucleoside diphosphate kinase (EC 2.7.4.6), encoded by YKL067W.
- GDP + TRX1 => dGDP + H2O + TRX1 disulphide in the nucleus. ribonucleotide reductase (EC 1.17.4.1), encoded by YER070W or YJL026W or YER070W.
- ATP + UMP => ADP + UDP in the nucleus. UMP kinase (EC 2.7.4.14), encoded by YKL024C.
- ATP + uridine => ADP + H+ + UMP in the cytoplasm. uridine kinase (ATP:uridine) (EC 2.7.1.48), encoded by YDR020C or YNR012W.
- GTP + uridine => GDP + H+ + UMP in the cytoplasm. uridine kinase (GTP:uridine) (EC 2.7.1.48), encoded by YDR020C or YNR012W.
- ATP + dUMP => ADP + dUDP in the nucleus. uridylate kinase (dUMP) (EC 2.7.4.14), encoded by YKL024C.
- H2O + uridine => D-ribose + uracil in the cytoplasm. uridine hydrolase (EC 3.2.2.3), encoded by YDR400W. PMID 23670538.
- H2O + IDP => H+ + IMP + phosphate in the cytoplasm. nucleoside diphosphatase (EC 3.6.1.5), encoded by YER005W.
- ATP + IDP => ADP + ITP in the cytoplasm. nucleoside diphosphate kinase (EC 2.7.4.6), encoded by YKL067W.
- H2O + ITP => H+ + IDP + phosphate in the cytoplasm. nucleoside triphosphatase (EC 3.6.1.5), encoded by YER005W.

Genes: YJL130C, YER005W, YOR303W, YBL039C, YNR012W, YPR062W, YHR144C, YLR420W, YJR057W, YJR069C, YMR226C, YKL067W, YLL001W, YAL035W, YMR271C, YEL021W, YDR400W, YLR017W, YLR209C, YER070W, YJL026W, YOR074C, YKL024C, YHR128W, YDR020C